# Tamoxifen <=> N-Desmethyltamoxifen
KEGG reaction R08268

Equation
Tamoxifen <=> N-Desmethyltamoxifen

Compounds
Tamoxifen (C07108, C26H29NO)
N-Desmethyltamoxifen (C16546, C25H27NO)

Substrate-product pairs
Tamoxifen / N-Desmethyltamoxifen (RC00181)

Pathways
Drug metabolism - cytochrome P450 (map00982)

Enzymes
(EC 1.14.14.-)

Orthologs
cytochrome P450 family 3 subfamily A4 (CYP3A4, K17689): human CYP3A4

Comment
CYP3A4: N-demethylation
incomplete reaction
